Reaction: Prostaglandin A2 <-> Prostaglandin C2 (SABIO-RK)
Pathways: Arachidonic acid metabolism; Metabolic pathways
KEGG Reaction: R05056